Pathway figure: Modes of action of Abatacept/Belatacept and anti-CD28 domain antibodies
Paper: Challenges and Opportunities in Targeting the CD28/CTLA-4 Pathway in Transplantation and Autoimmunity. Rebecca M. Crepeau, et al. Expert Opin Biol Ther. ;17(8):1001-1012. PMC5590720, F1
Text mining of the figure suggests these Homo sapiens genes: SCFV, APC, CD80

Caption: Modes of action of Abatacept/Belatacept and anti-CD28 domain antibodies. (A) During a normal immune response, both conventional T effector cells (Teff) and T regulatory cells (Treg) receive a primary activation signal via TCR engagement with peptide/MHC complexes presented on antigen presenting cells (APCs). To become fully activated, a second, co-stimulatory signal is also required, shown here as CD28 on the surface of T cells binding its ligand CD80/86. CTLA-4 is also capable of binding CD80/86, resulting in coinhibition of T cells. In addition, CTLA-4 expression on Tregs is important for their function. (B) Treatment with Abatacept/Belatacept blocks the shared ligands for CD28 and CTLA-4, thus blocking CTLA-4 mediated coinhibitory signals that serve to dampen effector T cell responses and promote Treg-mediated suppression. (C) Anti-CD28 domain antibodies selectively target CD28, while leaving CTLA-4 intact.
